Pathway figure: Key oncogenic signaling pathways and therapeutic targets in lymphoma
Paper: Targeting signaling pathways in lymphoma: From molecular mechanisms to clinical breakthroughs. Shuqi Wang, et al. Chin Med J (Engl). 2026 Feb 25;139(7). PMC13043266, F1
Text mining of the figure suggests these Homo sapiens genes: BCR, CD79A, CD79B, LYN, BAX, CD19, BTK, PTEN, MTOR, XPO1, IRF3, TNF, TET2, CGAS, IDH2

Caption: Key oncogenic signaling pathways and therapeutic targets in lymphoma. This diagram illustrates key oncogenic signaling networks in lymphoma, including the BCR, BCL-2, PI3K/AKT/mTOR, epigenetic, nuclear export, JAK/STAT, and cGAS-STING pathways. Nodes targeted by specific inhibitors are highlighted. 2-HG: 2-hydroxyglutarate; α-KG: α-ketoglutarate; Ac: Acetylation; AKT: Protein kinase B; ATP: Adenosine triphosphate; BAK: BCL2 antagonist/killer; BAX: BCL2 associated X, apoptosis regulator; BCAP: B-cell adaptor for PI3K; BCL-2: B-cell lymphoma 2; BCR: B-cell receptor; BH3: BCL-2 homology domain 3; BLNK: B-cell linker protein; BTK: Bruton tyrosine kinase; CD: Cluster of differentiation; cGAMP: Cyclic GMP-AMP; cGAS: Cyclic GMP-AMP synthase; cyt c: Cytochrome c; DDR: DNA damage response; DNMTs: DNA methyltransferases; dsDNA: Double-stranded DNA; ER: Endoplasmic reticulum; ERGIC: ER-Golgi intermediate compartment; ERK: Extracellular signal-regulated kinase; EZH2: Enhancer of zeste homolog 2; GMP-AMP: Guanosine monophosphate–adenosine monophosphate; GTP: Guanosine triphosphate; H3K27me3: Trimethylation of histone H3 at lysine 27; HDACs: Histone deacetylases; HMAs: Hypomethylating agents; IDH2: Isocitrate dehydrogenase 2; IFN: Interferon; IκB: Inhibitor of nuclear factor kappa B; IKK: IκB kinase; IL: Interleukin; IRF3: Interferon regulatory factor 3; ITAM: Immunoreceptor tyrosine-based activation motif; JAK: Janus kinase; JARID2: Jumonji and AT-rich interaction domain containing 2; LYN: Lck/Yes-related novel protein tyrosine kinase; MAPK: Mitogen-activated protein kinase; Me3: Trimethylation; mtDNA: Mitochondrial DNA; mTOR: Mammalian target of rapamycin; NF-κB: Nuclear factor kappa-light-chain-enhancer of activated B cells; P: Phosphorylation; PI3K: Phosphatidylinositol 3-kinase; PIP2: Phosphatidylinositol(4,5)-bisphosphate; PIP3: Phosphatidylinositol(3,4,5)-trisphosphate; PKC: Protein kinase C; PLCγ2: Phospholipase C gamma 2; PRC2: Polycomb repressive complex 2; PTEN: Phosphatase and tensin homolog; SAH: S-adenosylhomocysteine; SAM: S-adenosylmethionine; STAT: Signal transducer and activator of transcription; STING: Stimulator of interferon genes; SYK: Spleen tyrosine kinase; TBK1: TANK-binding kinase 1; TET2: Ten-eleven translocation 2; TNF: Tumor necrosis factor; TSPs: Tumor suppressor proteins; XPO1: Exportin 1
